[methyl-Co(III) glycine betaine-specific corrinoid protein]---tetrahydrofolate methyltransferase
KEGG ortholog K25221
Symbol: mtgA
EC: 2.1.1.378

Reactions catalysed
5-Methyltetrahydrofolate + Co(I) corrinoid protein + H+ <=> Methyl-Co(III) corrinoid protein + Tetrahydrofolate (R02289)

Pathways
One carbon pool by folate (map00670)
Carbon fixation pathways in prokaryotes (map00720)
Metabolic pathways (map01100)

Functional classification
Enzymes > 2. Transferases > 2.1  Transferring one-carbon groups > 2.1.1  Methyltransferases > 2.1.1.378  [methyl-Co(III) glycine betaine-specific corrinoid protein]---tetrahydrofolate methyltransferase

Cross-references
COG: COG1962

References
Ticak T et al. A nonpyrrolysine member of the widely distributed trimethylamine methyltransferase family is a glycine betaine methyltransferase. Proc Natl Acad Sci U S A 111:E4668-76 (2014) doi:10.1073/pnas.1409642111
